A mathematical model

Compartments: default_compartment (size 1e-18); geometry (size 1e-12)

Species
- Shc_star__dot_Sos_dot_Grb2 [geometry]: initial 0
- Shc_star__dot_Sos_dot_Grb2_slash_Sos_dot_Ras_GEF_slash_Sos_dot_Ras_GEF_cplx [geometry]: initial 0
- Sos_slash_Sos_star__dot_Grb2 [geometry]: initial 0
- Sos_slash_Grb2 [geometry]: initial 1
- Sos_slash_Sos_dot_Grb2 [geometry]: initial 0
- Sos_slash_Sos_star_ [geometry]: initial 0
- Sos_slash_Sos [geometry]: initial 0.1
- PKC_slash_PKC_minus_Ca [geometry]: initial 3.72083e-17
- PKC_slash_PKC_minus_DAG_minus_AA_star_ [geometry]: initial 4.91367e-18
- PKC_slash_PKC_minus_Ca_minus_AA_star_ [geometry]: initial 1.75e-16
- PKC_slash_PKC_minus_Ca_minus_memb_star_ [geometry]: initial 1.3896e-17
- PKC_slash_PKC_minus_DAG_minus_memb_star_ [geometry]: initial 9.43517e-21
- PKC_slash_PKC_minus_basal_star_ [geometry]: initial 0.02
- PKC_slash_PKC_minus_AA_star_ [geometry]: initial 1.81333e-17
- PKC_slash_PKC_minus_Ca_minus_DAG [geometry]: initial 8.46317e-23
- PKC_slash_PKC_minus_DAG [geometry]: initial 0
- PKC_slash_PKC_minus_DAG_minus_AA [geometry]: initial 2.51883e-19
- PKC_slash_PKC_minus_cytosolic [geometry]: initial 1
- AA [geometry]: initial 6.12
- PKC_minus_active_slash_PKC_minus_act_minus_raf_slash_PKC_minus_act_minus_raf_cplx [geometry]: initial 0
- PKC_minus_active_slash_PKC_minus_inact_minus_GAP_slash_PKC_minus_inact_minus_GAP_cplx [geometry]: initial 0
- PKC_minus_active_slash_PKC_minus_act_minus_GEF_slash_PKC_minus_act_minus_GEF_cplx [geometry]: initial 0
- MAPK_slash_craf_minus_1 [geometry]: initial 0.2
- MAPK_slash_craf_minus_1_star_ [geometry]: initial 0
- MAPK_slash_MAPKK [geometry]: initial 0.18
- MAPK_slash_MAPK [geometry]: initial 0.36
- MAPK_slash_craf_minus_1_star__star_ [geometry]: initial 0
- MAPK_slash_MAPK_minus_tyr [geometry]: initial 0
- MAPK_slash_MAPKK_star_ [geometry]: initial 0
- MAPK_slash_MAPKK_star__slash_MAPKKtyr_slash_MAPKKtyr_cplx [geometry]: initial 0
- MAPK_slash_MAPKK_star__slash_MAPKKthr_slash_MAPKKthr_cplx [geometry]: initial 0
- MAPK_slash_MAPKK_minus_ser [geometry]: initial 0
- MAPK_slash_RGR [geometry]: initial 0
- MAPK_slash_RGR_slash_RGR_dot_1_slash_RGR_dot_1_cplx [geometry]: initial 0
- MAPK_slash_RGR_slash_RGR_dot_2_slash_RGR_dot_2_cplx [geometry]: initial 0
- MAPK_slash_Raf_star__minus_GTP_minus_Ras [geometry]: initial 0
- MAPK_slash_Raf_star__minus_GTP_minus_Ras_slash_Raf_star__minus_GTP_minus_Ras_dot_1_slash_Raf_star__minus_GTP_minus_Ras_dot_1_cplx [geometry]: initial 0
- MAPK_slash_Raf_star__minus_GTP_minus_Ras_slash_Raf_star__minus_GTP_minus_Ras_dot_2_slash_Raf_star__minus_GTP_minus_Ras_dot_2_cplx [geometry]: initial 0
- MAPK_star_ [geometry]: initial 0
- MAPK_star__slash_MAPK_star__minus_feedback_slash_MAPK_star__minus_feedback_cplx [geometry]: initial 0
- MAPK_star__slash_MAPK_star__slash_MAPK_star__cplx [geometry]: initial 0
- PPhosphatase2A [geometry]: initial 0.224
- PPhosphatase2A_slash_craf_minus_deph_slash_craf_minus_deph_cplx [geometry]: initial 0
- PPhosphatase2A_slash_MAPKK_minus_deph_slash_MAPKK_minus_deph_cplx [geometry]: initial 0
- PPhosphatase2A_slash_MAPKK_minus_deph_minus_ser_slash_MAPKK_minus_deph_minus_ser_cplx [geometry]: initial 0
- PPhosphatase2A_slash_craf_star__star__minus_deph_slash_craf_star__star__minus_deph_cplx [geometry]: initial 0
- PLA2_slash_PLA2_minus_cytosolic [geometry]: initial 0.4
- PLA2_slash_PLA2_minus_Ca_star_ [geometry]: initial 0
- PLA2_slash_PLA2_minus_Ca_star__slash_kenz_slash_kenz_cplx [geometry]: initial 0
- PLA2_slash_PIP2_minus_PLA2_star_ [geometry]: initial 0
- PLA2_slash_PIP2_minus_PLA2_star__slash_kenz_slash_kenz_cplx [geometry]: initial 0
- PLA2_slash_PIP2_minus_Ca_minus_PLA2_star_ [geometry]: initial 0
- PLA2_slash_PIP2_minus_Ca_minus_PLA2_star__slash_kenz_slash_kenz_cplx [geometry]: initial 0
- PLA2_slash_DAG_minus_Ca_minus_PLA2_star_ [geometry]: initial 0
- PLA2_slash_DAG_minus_Ca_minus_PLA2_star__slash_kenz_slash_kenz_cplx [geometry]: initial 0
- PLA2_slash_PLA2_star__minus_Ca [geometry]: initial 0
- PLA2_slash_PLA2_star__minus_Ca_slash_kenz_slash_kenz_cplx [geometry]: initial 0
- PLA2_slash_PLA2_star_ [geometry]: initial 0
- Ras_slash_inact_minus_GEF [geometry]: initial 0.1
- Ras_slash_GEF_star_ [geometry]: initial 0
- Ras_slash_GEF_star__slash_GEF_star__minus_act_minus_ras_slash_GEF_star__minus_act_minus_ras_cplx [geometry]: initial 0
- Ras_slash_GTP_minus_Ras [geometry]: initial 0
- Ras_slash_GDP_minus_Ras [geometry]: initial 0.2
- Ras_slash_GAP_star_ [geometry]: initial 0
- Ras_slash_GAP [geometry]: initial 0.002
- Ras_slash_GAP_slash_GAP_minus_inact_minus_ras_slash_GAP_minus_inact_minus_ras_cplx [geometry]: initial 0
- PDGFR_slash_PDGFR [geometry]: initial 0.108333
- PDGFR_slash_L_dot_PDGFR [geometry]: initial 0
- PDGFR_slash_L_dot_PDGFR_slash_phosph_Shc_slash_phosph_Shc_cplx [geometry]: initial 0
- PDGFR_slash_SHC [geometry]: initial 0.5
- PDGFR_slash_SHC_star_ [geometry]: initial 0
- PDGFR_slash_Internal_L_dot_PDGFR [geometry]: initial 0
- MKP_minus_2 [geometry]: initial 0.0024
- MKP_minus_2_slash_MKP2_minus_tyr_minus_deph_slash_MKP2_minus_tyr_minus_deph_cplx [geometry]: initial 0
- MKP_minus_2_slash_MKP2_minus_thr_minus_deph_slash_MKP2_minus_thr_minus_deph_cplx [geometry]: initial 0
- DAG [geometry]: initial 11.661; fixed. Baseline in model is 11.661 uM. DAG is pretty nasty to estimate. In this model we just hold it fixed at this baseline level. Data sources are many and varied and sometimes difficult to reconcile. Welsh and Cabot 1987 JCB 35:231-245: DAG degradation Bocckino et al JBC 260(26):14201-14207: hepatocytes stim with vasopressin: 190 uM. Bocckino et al 1987 JBC 262(31):15309-15315: DAG rises from 70 to 200 ng/mg wet weight, approx 150 to 450 uM. Prescott and Majerus 1983 JBC 258:764-769: Platelets: 6 uM. Also see Rittenhouse-Simmons 1979 J Clin Invest 63. Sano et al JBC 258(3):2010-2013: Report a near
- Ca [geometry]: initial 0.08; fixed. This calcium pool is treated as being buffered to a steady 0.08 uM, which is the resting level.
- PLA2_slash_APC [geometry]: initial 30; fixed. arachodonylphosphatidylcholine is the favoured substrate from Wijkander and Sundler, JBC 202 pp 873-880, 1991. Their assay used 30 uM substrate, which is what the kinetics in this model are based on. For the later model we should locate a more realistic value for APC. For now it is treated as a buffered metabolite.
- temp_minus_PIP2 [geometry]: initial 2.5; fixed. This is a steady PIP2 input to PLA2. The sensitivity of PLA2 to PIP2 discussed below does not match with the reported free levels which are used by the phosphlipase Cs. My understanding is that there may be different pools of PIP2 available for stimulating PLA2 as opposed to being substrates for PLCs. For that reason I have given this PIP2 pool a separate identity. As it is a steady input this is not a problem in this model. Majerus et al Cell 37:701-703 report a brain concentration of 0.1 - 0.2 mole % Majerus et al Science 234:1519-1526 report a huge range of concentrations: from 1 to 10% of
- PDGFR_slash_PDGF [geometry]: initial 0; fixed. Platelet-derived growth factor. Heterodimer Mol wt. is approx 30 KDa Deuel et al 1985 Cancer Surv. 4(4):633-53 Conc of 50 ng/ml is close to saturating, and is used by P. Ram (personal communication). Other refs use 65 ng/ml Weise RJ et al 1995 JBC 270(7):3442-3446 A stimulus of 5 min is commonly used. Conversion factor: 1ng/ml = (1e-9/30K)* 1000 Moles/litre = 3e-11M = 3e-5 uM So 50 ng/ml ~ 1.5 nM.
- PKC_minus_active [geometry]: initial 0.02; fixed

Reactions
1. Sos_slash_Shc_bind_Sos_dot_Grb2: Sos_slash_Sos_dot_Grb2 [geometry] + PDGFR_slash_SHC_star_ [geometry] <=> Shc_star__dot_Sos_dot_Grb2 [geometry]
   rate = kf * Sos_slash_Sos_dot_Grb2 * PDGFR_slash_SHC_star_ - kb * Shc_star__dot_Sos_dot_Grb2
   with kf = 4.9998e-13 litre^2 10^-6 mole^-1 second^-1, kb = 1e-13 litre second^-1
   Sasaoka et al JBC 269:51 pp 32621 1994, table on pg 32623 indicates that this pathway accounts for about 50% of the GEF activation. (88% - 39%). Error is large, about 20%. Fig 1 is most useful in constraining rates. Chook et al JBC 271:48 pp 30472, 1996 say that the Kd is 0.2 uM for Shc binding to EGFR. The Kd for Grb direct binding is 0.7, so we\'ll ignore it.
2. Sos_slash_Grb2_bind_Sos_star_: Sos_slash_Sos_star_ [geometry] + Sos_slash_Grb2 [geometry] <=> Sos_slash_Sos_star__dot_Grb2 [geometry]
   rate = kf * Sos_slash_Sos_star_ * Sos_slash_Grb2 - kb * Sos_slash_Sos_star__dot_Grb2
   with kf = 2.50002e-14 litre^2 10^-6 mole^-1 second^-1, kb = 1.68e-14 litre second^-1
   Same rates as Grb2_bind_Sos: Porfiri and McCormick JBC 271:10 pp 5871 1996 show that the binding is not affected by the phosphorylation.
3. Sos_slash_dephosph_Sos: Sos_slash_Sos_star_ [geometry] <=> Sos_slash_Sos [geometry]
   rate = kf * Sos_slash_Sos_star_ - kb * Sos_slash_Sos
   with kf = 1e-15 litre second^-1, kb = 0 litre second^-1
   The best clue I have to these rates is from the time courses of the EGF activation, which is around 1 to 5 min. The dephosph would be expected to be of the same order, perhaps a bit longer. Lets use 0.002 which is about 8 min. Sep 17: The transient activation curve matches better with kf = 0.001
4. Sos_slash_Grb2_bind_Sos: Sos_slash_Grb2 [geometry] + Sos_slash_Sos [geometry] <=> Sos_slash_Sos_dot_Grb2 [geometry]
   rate = kf * Sos_slash_Grb2 * Sos_slash_Sos - kb * Sos_slash_Sos_dot_Grb2
   with kf = 2.50002e-14 litre^2 10^-6 mole^-1 second^-1, kb = 1.68e-14 litre second^-1
   As there are 2 SH3 domains, this reaction could be 2nd order. I have a Kd of 22 uM from peptide binding (Lemmon et al JBC 269:50 pg 31653). However, Chook et al JBC 271:48 pg30472 say it is 0.4uM with purified proteins, so we believe them. They say it is 1:1 binding. Porfiri and McCormick JBC 271 also have related data. After comparing with the time-course of 1 min and the efficacy of activation of Ras, settle on Kd of 0.672 which is close to the Chook et al value.
5. PKC_slash_PKC_minus_act_minus_by_minus_Ca: PKC_slash_PKC_minus_cytosolic [geometry] + Ca [geometry] <=> PKC_slash_PKC_minus_Ca [geometry]
   rate = kf * PKC_slash_PKC_minus_cytosolic * Ca - kb * PKC_slash_PKC_minus_Ca
   with kf = 6e-13 litre^2 10^-6 mole^-1 second^-1, kb = 5e-13 litre second^-1
   This Kd is a straightforward result from the Schaechter and Benowitz 1993 J Neurosci 13(10):4361 curves. The time-course is based on the known rapid activation of PKC and also the fact that Ca association with proteins is typically quite fast. My guess is that this tau of 2 sec is quite conservative and the actualy rate may be much faster. The parameter is quite insensitive for most stimuli.
6. PKC_slash_PKC_minus_act_minus_by_minus_DAG: DAG [geometry] + PKC_slash_PKC_minus_Ca [geometry] <=> PKC_slash_PKC_minus_Ca_minus_DAG [geometry]
   rate = kf * DAG * PKC_slash_PKC_minus_Ca - kb * PKC_slash_PKC_minus_Ca_minus_DAG
   with kf = 7.9998e-15 litre^2 10^-6 mole^-1 second^-1, kb = 8.6348e-12 litre second^-1
   Ca.PKC interaction with DAG is modeled by this reaction. Kf based on Shinomura et al PNAS 88 5149-5153 1991 and Schaechter and Benowitz 1993 J Neurosci 13(10):4361 and uses the constraining procedure referred to in the general notes for PKC.
7. PKC_slash_PKC_minus_Ca_minus_to_minus_memb: PKC_slash_PKC_minus_Ca [geometry] <=> PKC_slash_PKC_minus_Ca_minus_memb_star_ [geometry]
   rate = kf * PKC_slash_PKC_minus_Ca - kb * PKC_slash_PKC_minus_Ca_minus_memb_star_
   with kf = 1.2705e-12 litre second^-1, kb = 3.5026e-12 litre second^-1
   Membrane translocation is a standard step in PKC activation. It also turns out to be necessary to replicate the curves from Schaechter and Benowitz 1993 J Neurosci 13(10):4361 and Shonomura et al 1991 PNAS 88:5149-5153. These rates are constrained by matching the curves in the above papers and by fixing a rather fast (sub-second) tau for PKC activation.
8. PKC_slash_PKC_minus_DAG_minus_to_minus_memb: PKC_slash_PKC_minus_Ca_minus_DAG [geometry] <=> PKC_slash_PKC_minus_DAG_minus_memb_star_ [geometry]
   rate = kf * PKC_slash_PKC_minus_Ca_minus_DAG - kb * PKC_slash_PKC_minus_DAG_minus_memb_star_
   with kf = 1e-12 litre second^-1, kb = 1e-13 litre second^-1
   membrane translocation step for Ca.DAG.PKC complex. Rates constrained from Shinomura et al 1991 PNAS 88:5149-5153 and Schaechter and Benowitz 1993 J Neurosci 13(10):4361 as derived in the references cited in PKC general notes.
9. PKC_slash_PKC_minus_act_minus_by_minus_Ca_minus_AA: PKC_slash_PKC_minus_Ca [geometry] + AA [geometry] <=> PKC_slash_PKC_minus_Ca_minus_AA_star_ [geometry]
   rate = kf * PKC_slash_PKC_minus_Ca * AA - kb * PKC_slash_PKC_minus_Ca_minus_AA_star_
   with kf = 1.2e-15 litre^2 10^-6 mole^-1 second^-1, kb = 1e-13 litre second^-1
   Ca-dependent AA activation of PKC. Note that this step combines the AA activation and also the membrane translocation. From Schaechter and Benowitz 1993 J Neurosci 13(10):4361
10. PKC_slash_PKC_minus_act_minus_by_minus_DAG_minus_AA: PKC_slash_PKC_minus_DAG_minus_AA [geometry] <=> PKC_slash_PKC_minus_DAG_minus_AA_star_ [geometry]
   rate = kf * PKC_slash_PKC_minus_DAG_minus_AA - kb * PKC_slash_PKC_minus_DAG_minus_AA_star_
   with kf = 2e-12 litre second^-1, kb = 2e-13 litre second^-1
   Membrane translocation step for PKC-DAG-AA complex. Rates from matching concentration-effect data in our two main references: Schaechter and Benowitz 1993 J Neurosci 13(10):4361 and Shinomura et al 1988 PNAS 88: 5149-5153
11. PKC_slash_PKC_minus_basal_minus_act: PKC_slash_PKC_minus_cytosolic [geometry] <=> PKC_slash_PKC_minus_basal_star_ [geometry]
   rate = kf * PKC_slash_PKC_minus_cytosolic - kb * PKC_slash_PKC_minus_basal_star_
   with kf = 1e-12 litre second^-1, kb = 5e-11 litre second^-1
   Basal activity of PKC is quite high, about 10% of max. See Schaechter and Benowitz 1993 J Neurosci 13(10):4361 and Shinomura et al 1991 PNAS 88:5149-5153. This is partly due to basal levels of DAG, AA and Ca, but even when these are taken into account (see the derivations as per the PKC general notes) there is a small basal activity still to be accounted for. This reaction handles it by giving a 2% activity at baseline.
12. PKC_slash_PKC_minus_act_minus_by_minus_AA: AA [geometry] + PKC_slash_PKC_minus_cytosolic [geometry] <=> PKC_slash_PKC_minus_AA_star_ [geometry]
   rate = kf * AA * PKC_slash_PKC_minus_cytosolic - kb * PKC_slash_PKC_minus_AA_star_
   with kf = 1.2e-16 litre^2 10^-6 mole^-1 second^-1, kb = 1e-13 litre second^-1
   AA stimulates PKC activity even at rather low Ca. Schaechter and Benowitz 1993 J Neurosci 13(10):4361 Note that this one reaction combines the initial interaction and also membrane translocation.
13. PKC_slash_PKC_minus_n_minus_DAG: PKC_slash_PKC_minus_cytosolic [geometry] + DAG [geometry] <=> PKC_slash_PKC_minus_DAG [geometry]
   rate = kf * PKC_slash_PKC_minus_cytosolic * DAG - kb * PKC_slash_PKC_minus_DAG
   with kf = 6e-16 litre^2 10^-6 mole^-1 second^-1, kb = 1e-13 litre second^-1
   Binding of PKC to DAG, non-Ca dependent. Kf based on Shinomura et al PNAS 88 5149-5153 1991 Tau estimated as fast and here it is about the same time-course as the formation of DAG so it will not be rate-limiting.
14. PKC_slash_PKC_minus_n_minus_DAG_minus_AA: PKC_slash_PKC_minus_DAG [geometry] + AA [geometry] <=> PKC_slash_PKC_minus_DAG_minus_AA [geometry]
   rate = kf * PKC_slash_PKC_minus_DAG * AA - kb * PKC_slash_PKC_minus_DAG_minus_AA
   with kf = 1.8e-14 litre^2 10^-6 mole^-1 second^-1, kb = 2e-12 litre second^-1
   This is one of the more interesting steps. Mechanistically it does not seem necessary at first glance. Turns out that one needs this step to quantitatively match the curves in Schaechter and Benowitz 1993 J Neurosci 13(10):4361 and Shinomura et al 1991 PNAS 88:5149-5153. There is a synergy between DAG and AA activation even at low Ca levels, which is most simply represented by this reaction. Tau is assumed to be fast. Kd comes from matching the experimental curves.
15. Ras_minus_act_minus_craf: MAPK_slash_craf_minus_1_star_ [geometry] + Ras_slash_GTP_minus_Ras [geometry] <=> MAPK_slash_Raf_star__minus_GTP_minus_Ras [geometry]
   rate = kf * MAPK_slash_craf_minus_1_star_ * Ras_slash_GTP_minus_Ras - kb * MAPK_slash_Raf_star__minus_GTP_minus_Ras
   with kf = 6e-11 litre^2 10^-6 mole^-1 second^-1, kb = 5e-13 litre second^-1
   Assume binding is fast and limited only by available Ras*. So kf = kb/[craf-1] If kb is 1/sec, then kf = 1/0.2 uM = 1/(0.2 * 6e5) = 8.3e-6 Later: Raise it by 10 X to about 1e-4, giving a Kf of 60 for Kb of 0.5 and a tau of approx 2 sec. Based on: Hallberg et al JBC 269:6 3913-3916 1994, 3% of cellular Raf is complexed with Ras. This step needed to memb-anchor and activate Raf: Leevers et al Nature 369 411-414. Also see Koide et al 1993 PNAS USA 90(18):8683-8686
16. PLA2_slash_PLA2_minus_Ca_minus_act: PLA2_slash_PLA2_minus_cytosolic [geometry] + Ca [geometry] <=> PLA2_slash_PLA2_minus_Ca_star_ [geometry]
   rate = kf * PLA2_slash_PLA2_minus_cytosolic * Ca - kb * PLA2_slash_PLA2_minus_Ca_star_
   with kf = 1.00002e-12 litre^2 10^-6 mole^-1 second^-1, kb = 1e-13 litre second^-1
   Direct activation of PLA2 by Ca. From Leslie and Channon BBA 1045 (1990) 261-270 fig6 pp267.
17. PLA2_slash_PIP2_minus_PLA2_minus_act: temp_minus_PIP2 [geometry] + PLA2_slash_PLA2_minus_cytosolic [geometry] <=> PLA2_slash_PIP2_minus_PLA2_star_ [geometry]
   rate = kf * temp_minus_PIP2 * PLA2_slash_PLA2_minus_cytosolic - kb * PLA2_slash_PIP2_minus_PLA2_star_
   with kf = 1.2e-15 litre^2 10^-6 mole^-1 second^-1, kb = 5e-13 litre second^-1
   Activation of PLA2 by PIP2. From Leslie and Channon 1990 BBA 1045:261 the stimulation of PLA2 activity by high PIP2 is 7x. In this model we don\'t really expect any PIP2 stimulus.
18. PLA2_slash_PIP2_minus_Ca_minus_PLA2_minus_act: temp_minus_PIP2 [geometry] + PLA2_slash_PLA2_minus_Ca_star_ [geometry] <=> PLA2_slash_PIP2_minus_Ca_minus_PLA2_star_ [geometry]
   rate = kf * temp_minus_PIP2 * PLA2_slash_PLA2_minus_Ca_star_ - kb * PLA2_slash_PIP2_minus_Ca_minus_PLA2_star_
   with kf = 1.2e-14 litre^2 10^-6 mole^-1 second^-1, kb = 1e-13 litre second^-1
   Synergistic activation of PLA2 by Ca and PIP2. Again from Leslie and Channon 1990 BBA 1045:261
19. PLA2_slash_DAG_minus_Ca_minus_PLA2_minus_act: DAG [geometry] + PLA2_slash_PLA2_minus_Ca_star_ [geometry] <=> PLA2_slash_DAG_minus_Ca_minus_PLA2_star_ [geometry]
   rate = kf * DAG * PLA2_slash_PLA2_minus_Ca_star_ - kb * PLA2_slash_DAG_minus_Ca_minus_PLA2_star_
   with kf = 3e-15 litre^2 10^-6 mole^-1 second^-1, kb = 4e-12 litre second^-1
   Synergistic activation of PLA2 by Ca and DAG. Based on Leslie and Channon 1990 BBA 1045:261 The Kd is rather large and may reflect the complications in measuring DAG. For this model it is not critical since DAG is held fixed.
20. PLA2_slash_Degrade_minus_AA: AA [geometry] <=> PLA2_slash_APC [geometry]
   rate = kf * AA - kb * PLA2_slash_APC
   with kf = 4e-13 litre second^-1, kb = 0 litre second^-1
   Degradation pathway for AA. APC is a convenient buffered pool to dump it back into, though the actual metabolism is probably far more complex. For the purposes of the full model we use a rate of degradation of 0.4/sec to give a dynamic range of AA comparable to what is seen experimentally. Wijkander and Sundler 1991 Eur J Biochem 202:873 Leslie and Channon 1990 BBA 1045:261
21. PLA2_slash_PLA2_star__minus_Ca_minus_act: PLA2_slash_PLA2_star_ [geometry] + Ca [geometry] <=> PLA2_slash_PLA2_star__minus_Ca [geometry]
   rate = kf * PLA2_slash_PLA2_star_ * Ca - kb * PLA2_slash_PLA2_star__minus_Ca
   with kf = 6e-12 litre^2 10^-6 mole^-1 second^-1, kb = 1e-13 litre second^-1
   Nemenoff et al 1993 JBC 268:1960 report a 2X to 4x activation of PLA2 by MAPK, which seems dependent on Ca as well. This reaction represents this activation. Rates are scaled to give appropriate fold activation.
22. PLA2_slash_dephosphorylate_minus_PLA2_star_: PLA2_slash_PLA2_star_ [geometry] <=> PLA2_slash_PLA2_minus_cytosolic [geometry]
   rate = kf * PLA2_slash_PLA2_star_ - kb * PLA2_slash_PLA2_minus_cytosolic
   with kf = 1.7e-13 litre second^-1, kb = 0 litre second^-1
   Dephosphorylation reaction to balance MAPK phosphorylation of PLA2. This is probably mediated by PP2A. Rates determined to keep the balance of phosphorylated and non-phosphorylated PLA2 reasonable. The constraining factor is the fold activation of PLA2 by MAPK.
23. Ras_slash_dephosph_minus_GEF: Ras_slash_GEF_star_ [geometry] <=> Ras_slash_inact_minus_GEF [geometry]
   rate = kf * Ras_slash_GEF_star_ - kb * Ras_slash_inact_minus_GEF
   with kf = 1e-13 litre second^-1, kb = 0 litre second^-1
   This rate is based on the known ratio of GDP-Ras to GTP-Ras. Basal: Ras.GTP = 7% Stimulated 15% Time course is within 10 min, probably much faster as not all early data points are there. See Gibbs et al JBC 265(33):20437-20422
24. Ras_slash_Ras_minus_intrinsic_minus_GTPase: Ras_slash_GTP_minus_Ras [geometry] <=> Ras_slash_GDP_minus_Ras [geometry]
   rate = kf * Ras_slash_GTP_minus_Ras - kb * Ras_slash_GDP_minus_Ras
   with kf = 1e-16 litre second^-1, kb = 0 litre second^-1
   This is extremely slow (kf = 1e-4), but it is significant as so little GAP actually gets complexed with it that the total GTP turnover rises only by 2-3 X (see Gibbs et al, JBC 265(33) 20437-20422) and Eccleston et al JBC 268(36) 27012-27019 There is no back reaction as we assume this to be a regular irreversible Michaelis-Menten zeroth order hydrolysis.
25. Ras_slash_dephosph_minus_GAP: Ras_slash_GAP_star_ [geometry] <=> Ras_slash_GAP [geometry]
   rate = kf * Ras_slash_GAP_star_ - kb * Ras_slash_GAP
   with kf = 1e-13 litre second^-1, kb = 0 litre second^-1
   Assume a reasonably good rate for dephosphorylating it, 0.1/sec. This fits well with resting levels of active kinase and the degree of activation as well as time-course of turnoff of Ras activation, but data is quite indirect.
26. Ras_minus_act_minus_unphosph_minus_raf: MAPK_slash_craf_minus_1 [geometry] + Ras_slash_GTP_minus_Ras [geometry] <=> MAPK_slash_RGR [geometry]
   rate = kf * MAPK_slash_craf_minus_1 * Ras_slash_GTP_minus_Ras - kb * MAPK_slash_RGR
   with kf = 6e-12 litre^2 10^-6 mole^-1 second^-1, kb = 1e-12 litre second^-1
   Based on rates of Ras-act-craf which has Kf=60, Kb= 0.5. This reaction was introduced to account for the PKC-independent activation of MAPK. This reac should have less affinity but similar tau as compared to the Ras-cat-craf, since the phosphorylated Raf form has a greater effect on MAPK.
27. PDGFR_slash_act_PDGFR: PDGFR_slash_PDGFR [geometry] + PDGFR_slash_PDGF [geometry] <=> PDGFR_slash_L_dot_PDGFR [geometry]
   rate = kf * PDGFR_slash_PDGFR * PDGFR_slash_PDGF - kb * PDGFR_slash_L_dot_PDGFR
   with kf = 1.99998e-10 litre^2 10^-6 mole^-1 second^-1, kb = 1e-13 litre second^-1
   From Heidaran et al JBC268(13):9287 Fig 5. Kd is ~0.5 nM
28. PDGFR_slash_dephosph_Shc: PDGFR_slash_SHC_star_ [geometry] <=> PDGFR_slash_SHC [geometry]
   rate = kf * PDGFR_slash_SHC_star_ - kb * PDGFR_slash_SHC
   with kf = 1e-14 litre second^-1, kb = 0 litre second^-1
   Time course of decline of phosph is 20 min from Sasaoka et al 1994 JBC 269(51):32621. Part of this is the turnoff time of the EGFR itself. Lets assume a tau of 10 min for this dephosphorylation as a first pass. 27 Apr 2001: Dephosph too slow, shifts SHC balance over to phosphorylated form. Increase Kf to 0.01. This gives a reasonable overall time-course.
29. PDGFR_slash_Internalize: PDGFR_slash_L_dot_PDGFR [geometry] <=> PDGFR_slash_Internal_L_dot_PDGFR [geometry]
   rate = kf * PDGFR_slash_L_dot_PDGFR - kb * PDGFR_slash_Internal_L_dot_PDGFR
   with kf = 1e-15 litre second^-1, kb = 6.6e-16 litre second^-1
   Original model derived from EGFR model. See Helin and Beguinot JBC 266:13 1991 pg 8363-8368. In Fig 3 they have internalization tau about 10 min, equil at about 20% EGF available. So kf = 4x kb, and 1/(kf + kb) = 600 sec so kb = 1/3K = 3.3e-4, and kf = 1.33e-3. This doesn\'t take into account the unbound receptor, so we need to push the kf up a bit, to 0.002 26 apr 2001: Keq too low for the PDGF model. Now Kf=0.001,Kb=0.00066 The previously calculated internalization equilibrium led to very high internalization which shifted the effective dependence of the receptor on PDGF so it looked like the receptor binding was higher affinity than experimentally determined. Used two constraining factors: 1. Time course of SHC phosphorylation/dephosphorylation which is fast on, but 10-20 minutes off. 2
30. Shc_star__dot_Sos_dot_Grb2_slash_Sos_dot_Ras_GEF_1: Ras_slash_GDP_minus_Ras [geometry] + Shc_star__dot_Sos_dot_Grb2 [geometry] <=> Shc_star__dot_Sos_dot_Grb2_slash_Sos_dot_Ras_GEF_slash_Sos_dot_Ras_GEF_cplx [geometry]
   rate = k1 * Ras_slash_GDP_minus_Ras * Shc_star__dot_Sos_dot_Grb2 - k2 * Shc_star__dot_Sos_dot_Grb2_slash_Sos_dot_Ras_GEF_slash_Sos_dot_Ras_GEF_cplx
   with k1 = 1.98e-13 litre^2 10^-6 mole^-1 second^-1, k2 = 8e-14 litre second^-1
   Rates from Orita et al JBC 268(34):25542-25546
31. Shc_star__dot_Sos_dot_Grb2_slash_Sos_dot_Ras_GEF_2: Shc_star__dot_Sos_dot_Grb2_slash_Sos_dot_Ras_GEF_slash_Sos_dot_Ras_GEF_cplx [geometry] => Ras_slash_GTP_minus_Ras [geometry] + Shc_star__dot_Sos_dot_Grb2 [geometry]
   rate = k3 * Shc_star__dot_Sos_dot_Grb2_slash_Sos_dot_Ras_GEF_slash_Sos_dot_Ras_GEF_cplx
   with k3 = 2e-14 litre second^-1

This is Bhalla2002_MAPK-bistability-fig1c (BioModels MODEL9079179924).

Publication: PMID 12169734 (part 1 of 2)